A lipid-related gene of Danio rerio (LIPID MAPS Proteome Database).

Similarity: Belongs to the PDGF/VEGF growth factor family.
GO function: platelet-derived growth factor receptor binding (IBA)
GO process: blood coagulation (IBA); platelet-derived growth factor receptor signaling pathway (IBA); positive regulation of cell division (IEA); positive regulation of cell migration (IBA); positive regulation of cell proliferation (IBA); positive regulation of ERK1 and ERK2 cascade (IBA); positive regulation of MAP kinase activity (IBA); positive regulation of phosphatidylinositol 3-kinase signaling (IBA); positive regulation of protein autophosphorylation (IBA)
GO component: extracellular space (IBA); membrane (IEA)
Domains: Cystine-knot_cytokine; PDGF/VEGF_dom; PDGF_N; PD_growth_factor_CS

The entry described above is pdgfab, platelet derived growth factor alpha b (Danio rerio).